Candidate Homo sapiens genes, from OCR of the figure and alias matching: MAPK8, MAPK14, MAPK3, MAPK11, MAPK12, MAPK1, MAPK9, MAPK13, MAPK10

Caption: Model showing the role of mitochondrial function in the regulation of cAMP-PKA signaling. Mitochondrial dysfunction triggers downregulation of the cAMP-PKA pathway in Σ1278b cells. This leads to a defective filamentous response despite the wild-type level activity of the RTG and FG MAPK pathways. Downregulation of the cAMP-PKA pathway results in modulation of several cellular processes in addition to filamentation in respiratory-deficient mutants. Activation is shown by arrows and inhibition by T-bars.
Paper: Dysfunctional Mitochondria Modulate cAMP-PKA Signaling and Filamentous and Invasive Growth of Saccharomyces cerevisiae. Anu Aun, et al. Genetics. 2013 Feb;193(2):467-481. PMC3567737, F6
Pathway figure: Model showing the role of mitochondrial function in the regulation of cAMP-PKA signaling
